Pathway figure: BMRF-MI: integrative identification of protein interaction network by modeling the gene dependency.
Paper: BMRF-MI: integrative identification of protein interaction network by modeling the gene dependency. Xu Shi, et al. BMC Genomics. 2015;16(Suppl 7):S10-S10. PMC4474537, F4
Candidate Homo sapiens genes, from OCR of the figure and alias matching: GDF9, EFNA1, BMPR1B, SH3KBP1, CDC42, PIK3R1, CDC37, NCK2, EEF1G, YWHAG, BAD, CCT7, MYOD1, STK35, SMAD2, SMAD4, YWHAH, YWHAQ, BCR, AR, NCOA2, RAN, MCM2, CDKN1B, ABL1, PTN, DLG4, FYN, VIM, GRINA, PSMD2, HSPB1, CRKL, MAPK12, PRKCA, IGSF21, CSK, PRMT1, KPNA2, PXN, RHOA, BARD1, MAFG, ERH, SETDB1, KPNB1, PRKACA, EPOR, KDR, GNAI2, CXCR4, PTPRC, MAPT, ACTB, SRC, PSEN2, SHC1, TAF1, NCOA1, SRF, TAF11, UBE2I

Caption: Identified subnetworks and functional annotations: (A) Net1: Cell Cycle: 4.40e-12, TGF-Beta signaling pathway: 7e-5; (B) Net2: Cell Cycle: 2.90e-7, ErbB signaling pathway: 5.10e-5; (C) Net3: Cell Cycle: 5.70e-6; (D) Net4: ErbB signaling pathway: 2.00e-9, Insulin signaling pathway: 1.90e-5, MAPK signaling pathway: 8.40e-5; and (E) Net5: ErbB signaling pathway: 9.70e-7.
